Reaction: L-leucine + arginine = Arg-Leu + H2O
Mass and charge balanced.

The same reaction in each source database:
- SABIO-RK: H2O + Arg-Leu = L-Leucine + Arginine

Names: leucyl aminopeptidase
EC numbers: 3.4.11.1 (leucyl aminopeptidase)
Source identifiers: SABIO-RK 15465
MetaNetX MNXR194906
